Reaction: Demethylphosphinothricin = Deamino-alpha-keto-demethylphosphinothricin
Not balanced or not checked.
Compounds:
- Demethylphosphinothricin (MNXM6234; chebi:81414), C4H10NO4P, charge 0, SMILES N[C@@H](CC[PH](=O)O)C(=O)O
- Deamino-alpha-keto-demethylphosphinothricin (MNXM7259; chebi:81404), C4H7O5P, charge 0, SMILES O=C(O)C(=O)CC[PH](=O)O

The same reaction in each source database:
- KEGG: Deamino-alpha-keto-demethylphosphinothricin <=> Demethylphosphinothricin
- ModelSEED: 4-(Hydroxyphosphinyl)-2-oxobutyric acid = Demethylphosphinothricin

Names: R08877

Source identifiers: KEGG R08877, ModelSEED rxn15832
MetaNetX MNXR112369
